geranylgeranyl-bacteriochlorophyllide a reductase
EC 1.3.1.111
Class: Oxidoreductases > Acting on the CH-CH group of donors > With NAD+ or NADP+ as acceptor
Systematic name: bacteriochlorophyll-a:NADP+ oxidoreductase (geranylgeranyl-reducing)
Also called: geranylgeranyl-bacteriopheophytin reductase; bchP (gene name)

Reaction:
* bacteriochlorophyll a + 3 NADP+ = geranylgeranyl bacteriochlorophyllide a + 3 NADPH + 3 H+

Reactions in KEGG:
* Geranylgeranyl bacteriochlorophyllide b + 3 NADPH + 3 H+ <=> Bacteriochlorophyll b + 3 NADP+ (R11518)
* Bacteriochlorophyll a + 3 NADP+ <=> Geranylgeranyl bacteriochlorophyllide a + 3 NADPH + 3 H+ (R11226)

Substrates:
* bacteriochlorophyll a; NADP+

Products:
* geranylgeranyl bacteriochlorophyllide a; NADPH; H+

Pathways:
* Porphyrin metabolism (map00860)
* Biosynthesis of secondary metabolites (map01110)

Comment:
* The enzyme catalyses the successive reduction of the geranylgeraniol esterifying group to phytol, reducing three out of four double bonds, and transforming geranylgeranyl bacteriochlorophyllide a via dihydrogeranylgeranyl bacteriochlorophyllide a and tetrahydrogeranylgeranyl bacteriochlorophyllide a to bacteriochlorophyll a. The enzyme can also accept the pheophytin derivative geranylgeranyl bacteriopheophytin, converting it to bacteriopheophytin a.

Orthologs:
* geranylgeranyl diphosphate/geranylgeranyl-bacteriochlorophyllide a reductase (chlP, bchP, K10960): Arabidopsis AT1G74470

History:
* EC 1.3.1.111 created 2016

References:
* Bollivar DW et al. Molecular genetic analysis of terminal steps in bacteriochlorophyll a biosynthesis: characterization of a Rhodobacter capsulatus strain that synthesizes geranylgeraniol-esterified bacteriochlorophyll a. Biochemistry 33:12763-8 (1994) PMID:7947681
* Addlesee HA and Hunter CN. Physical mapping and functional assignment of the geranylgeranyl-bacteriochlorophyll reductase gene, bchP, of Rhodobacter sphaeroides. J Bacteriol 181:7248-55 (1999) PMID:10572128
* Addlesee HA and Hunter CN. Rhodospirillum rubrum possesses a variant of the bchP gene, encoding geranylgeranyl-bacteriopheophytin reductase. J Bacteriol 184:1578-86 (2002) PMID:11872709
* Harada J et al. Accumulation of chlorophyllous pigments esterified with the geranylgeranyl group  and photosynthetic competence in the CT2256-deleted mutant of the green sulfur bacterium Chlorobium tepidum. Photochem Photobiol Sci 7:1179-87 (2008) PMID:18846281
